Breast Cancer Cell Re-Dissemination from Lung Metastases—A Mechanism for Enhancing Metastatic Burden
Breast Cancer Cell Re-Dissemination from Lung Metastases—A Mechanism for Enhancing Metastatic Burden. Lucia Borriello, et al. J Clin Med. 2021 Jun;10(11):2340. PMC8199463, F2

The roads of metastasis. (A) Cartoon representing multi-directional pathways of metastasis formation. Pathway A. Cancer cells can leave the primary tumor, circulate, and eventually return to its origin, i.e., primary tumor []. Pathway B. Cancer cells can leave the primary tumor and extravasate at the secondary site (e.g., lungs) where they form metastatic foci [,]. Pathway C. From a metastatic focus, cancer cells can also re-intravasate and re-seed back to the primary tumor (if still in place), or travel and seed tertiary metastatic sites, Pathway D [,,,], enhancing metastatic burden. (B) Schematic representation showing that cancer cell re-dissemination from metastatic foci drastically enhances metastatic burden, which may contribute to cancer patient mortality. Primary tumor that, according to the classic concept of metastasis, produce only three metastatic foci (light blue circles), could, after only two rounds or re-dissemination originating from these three metastatic foci, result in 27 new metastatic foci (yellow circles), provided that the dissemination rate is constant. Thus, cancer cell re-dissemination from metastatic foci may be a new mechanism of enhancing metastatic burden.
